Complex: ARNT-HIF1A complex
Species: Homo sapiens
Database: CORUM
Functions: nucleus; positive regulation of DNA-templated transcription
Purification: coimmunoprecipitation
Reference: PMID 8663540

Subunits (2):
- ARNT (aryl hydrocarbon receptor nuclear translocator): Aryl hydrocarbon receptor nuclear translocator
- HIF1A (hypoxia inducible factor 1 subunit alpha): Hypoxia-inducible factor 1-alpha
